Protein lipoylation via endogenous pathway in Rhodospirillum centenum (strain ATCC 51521 / SW)

Class: Protein modification

Sub-pathway: protein N(6)-(lipoyl)lysine from octanoyl-[acyl-carrier-protein]
Step 2 of 2: Lipoyl synthase, gene lipA (RC1_0123), UniProt B6IQ36, EC 2.8.1.8
  [[Fe-S] cluster scaffold protein carrying a second [4Fe-4S](2+) cluster] + N(6)-octanoyl-L-lysyl-[protein] + 2 oxidized [2Fe-2S]-[ferredoxin] + 2 S-adenosyl-L-methionine + 4 H(+) = [[Fe-S] cluster scaffold protein] + N(6)-[(R)-dihydrolipoyl]-L-lysyl-[protein] + 4 Fe(3+) + 2 hydrogen sulfide + 2 5'-deoxyadenosine + 2 L-methionine + 2 reduced [2Fe-2S]-[ferredoxin] [RHEA:16585]
  Cofactors: [4Fe-4S] cluster
  Location: Cytoplasm
  Function: Catalyzes the radical-mediated insertion of two sulfur atoms into the C-6 and C-8 positions of the octanoyl moiety bound to the lipoyl domains of lipoate-dependent enzymes, thereby converting the octanoylated domains into lipoylated derivatives.
  Evidence for the pathway: by sequence model
